Respiratory chain complex I (lambda subunit), mitochondrial
Organism: Bos taurus
Source: CORUM 5.0

Subunits:
NDUFA2
NDUFA5
NDUFA6
NDUFA7
NDUFB4
NDUFS1
NDUFS2
NDUFS3
NDUFS4
NDUFS6
NDUFS7
NDUFS8
NDUFV1
NDUFV2
NDUFV3